Type: chemical
Organism: Homo sapiens

Targets:
- [this chemical] is a component of BRCA1-C complex (complex). PMID 25400280

Regulator: manganese(2+)
Identifier: CHEBI:29035